# ITGAV-ITGB3-EGFR complex

Organism: Homo sapiens
Source: CORUM
Purification: coimmunoprecipitation
Reference: PMID 15834425

The coordination between EGFR and alpha(v)beta3 is essential for the early events of HCMV infection, including viral entry.

Subunits (3):
- ITGAV (integrin subunit alpha V): Integrin alpha-V
- EGFR (epidermal growth factor receptor): Epidermal growth factor receptor
- ITGB3 (integrin subunit beta 3): Integrin beta-3

Synonyms: integrin complex
Functions: protein binding; epidermal growth factor receptor signaling pathway; integrin-mediated signaling pathway
